Placental Origins of Adverse Pregnancy Outcomes: Potential Molecular Targets- An Executive Workshop Summary of the Eunice Kennedy Shriver National Institute of Child Health and Human Development
Placental Origins of Adverse Pregnancy Outcomes: Potential Molecular Targets- An Executive Workshop Summary of the Eunice Kennedy Shriver National Institute of Child Health and Human Development. John V. Ilekis, et al. Am J Obstet Gynecol. ;215(1 Suppl):S1-S46. PMC4925329, Figure 3

Trophoblast cells sense infectious pathogen-associated molecular patterns (PAMPs) expressed by bacteria, viruses, fungi and parasites through their expression of Toll-like receptors (TLRs) and Nod-like receptors (NLRs). Through these receptors, trophoblast cells also mount responses to non-infectious host-derived damage associated molecular patterns (DAMPs) such as uric acid, high mobility group B1 (HMGB-1), glucose and certain autoantibodies. Trophoblast expression of some TLRs and NLRs are regulated across gestation and cell subtype. Depending upon the trigger, receptor activated, and type of signaling pathway utilized, the trophoblast may mount either a regulated protective response that helps to maintain and promote a healthy pregnancy; or a damaging pathological response that might adversely impact pregnancy outcome.

Candidate Homo sapiens genes, from OCR of the figure and alias matching: CXCL1, CXCL2, CXCL5, CXCL12, HMGB1, PF4, CXCL14, CXCL11, CXCL10, CXCL3, CXCL13, CXCL8, CXCL9, PPBP, CXCL6
